Type: small molecule
Organism: Homo sapiens

Targets:
1. [this small molecule] up-regulates the activity of ACACA by binding. PMID 6138356
2. [this small molecule] down-regulates the activity of PFK (protein family) by binding. PMID 31751601
3. [this small molecule] up-regulates the quantity of D-threo-isocitrate(3-) (small molecule) as its precursor. PMID 24068518
4. [this small molecule] up-regulates the quantity of oxaloacetate(2-) (small molecule) as its precursor. PMID 19286649

Regulator: citrate(3-)
Identifier: CHEBI:16947